C1x-C1y:*-O1a:C8y+N2y-C8y+N2y
KEGG reaction class RC03497 (atom-type changes at the reaction centre, the different atoms and the matched atoms)

Substrate-product pairs:
(13S,14R)-13-O-Acetyl-1-hydroxy-cis-N-methylcanadine / (13S,14R)-13-O-Acetyl-1,8-dihydroxy-cis-N-methylcanadine

Reactions:
(13S,14R)-13-O-Acetyl-1-hydroxy-cis-N-methylcanadine + [Reduced NADPH---hemoprotein reductase] + Oxygen <=> (13S,14R)-13-O-Acetyl-1,8-dihydroxy-cis-N-methylcanadine + [Oxidized NADPH---hemoprotein reductase] + H2O (R11690)

Pathways:
Isoquinoline alkaloid biosynthesis (rn00950)
Metabolic pathways (rn01100)
Biosynthesis of secondary metabolites (rn01110)

Orthologs:
(13S,14R)-13-O-acetyl-1-hydroxy-N-methylcanadine 8-hydroxylase [EC:1.14.14.167] (K22096)
